Phosphamidon
Metapenaeus, Comparative Toxicogenomics Database, MeSH D010707

Phosphamidon results in decreased activity of protein:
- ACHE (PMID 1833318)
